Regulated entity: NUP153
Type: protein
Organism: Homo sapiens
Identifier: P49790
Protein name: Nuclear pore complex protein Nup153

Curated causal relations that act on it:
- SUN1 (SUN domain-containing protein 1) up-regulates the activity of NUP153 by binding; acting in LINC complex; target in NPC.
  Evidence (PMID 28831067; Homo sapiens, HeLa cell): The NXF1:NXT1 complex and NUP153 interact with the amino terminus of SUN1  In analogy to a proposal made by Chang et al.4, Nesprins could help anchoring SUN1 near the NPC to enable it to fulfill its task in mRNA export.
- TNPO1 (Transportin-1) up-regulates the activity of NUP153 by relocalization.
  Evidence (PMID 29970603): TNPO1 only mediates the nuclear import of a subset of proteins. Among TNPO1 cargos, the most extensively characterized is the RNA binding protein heterogeneous nuclear ribonucleoprotein 1 (hnRNPA1) (27), which functions in several processes including mRNA biogenesis and promotion of transcription factor activity (28–30). NPC protein NUP153 is also a target for TNPO1-mediated nuclear import
- ERK1/2 (protein family: MAPK3, MAPK1) acts, with unknown effect, on NUP153 by phosphorylation.
  Evidence (PMID 19767751; Homo sapiens; inferred from 70% family members): These results indicate that phosphorylation of nup153 and nup214 by erk strongly reduces their affinity for importin-. nup153 depletion caused a strong inhibition of nuclear accumulation of gfp?importin-beta in both erk-inhibited and erk-activated cells (fig. 8b,c), indicating that nup153 is essential for the efficient importin-beta transport.
- Gbeta (protein family: GNB5, GNB3, GNB1, GNB2, GNB4) acts, with unknown effect, on NUP153 by phosphorylation.
  Evidence (PMID 19767751; Homo sapiens; inferred from 70% family members): These results indicate that phosphorylation of nup153 and nup214 by erk strongly reduces their affinity for importin-. nup153 depletion caused a strong inhibition of nuclear accumulation of gfp?importin-beta in both erk-inhibited and erk-activated cells (fig. 8b,c), indicating that nup153 is essential for the efficient importin-beta transport.
- MAPK1 (Mitogen-activated protein kinase 1) acts, with unknown effect, on NUP153 by phosphorylation at Ser529 (SPMFKFSsPIVKSTE), Thr388 (VYFKPSLtPSGEFRK).
  Evidence (PMID 19767751; Homo sapiens): These results indicate that phosphorylation of nup153 and nup214 by erk strongly reduces their affinity for importin-. nup153 depletion caused a strong inhibition of nuclear accumulation of gfp?importin-beta in both erk-inhibited and erk-activated cells (fig. 8b,c), indicating that nup153 is essential for the efficient importin-beta transport.
- MAPK3 (Mitogen-activated protein kinase 3) acts, with unknown effect, on NUP153 by phosphorylation at Ser529 (SPMFKFSsPIVKSTE), Thr388 (VYFKPSLtPSGEFRK).
  Evidence (PMID 19767751; Homo sapiens): These results indicate that phosphorylation of nup153 and nup214 by erk strongly reduces their affinity for importin-. nup153 depletion caused a strong inhibition of nuclear accumulation of gfp?importin-beta in both erk-inhibited and erk-activated cells (fig. 8b,c), indicating that nup153 is essential for the efficient importin-beta transport.